Transcription factor: NR1H3 (nuclear receptor subfamily 1 group H member 3)
Species: Homo sapiens
Database: HTRIdb
Content: experimentally verified transcription factor binding to human genes, grouped by technique and paper

Chromatin Immunoprecipitation, PMID 18024509 (1):
AKR1C4

Electrophoretic Mobility Shift Assay, PMID 11500512 (1):
- ABCG1 (ATP binding cassette subfamily G member 1)

Electrophoretic Mobility Shift Assay, PMID 17396233 (1):
FABP2
